Glycine and Serine Metabolism
Source: PathBank, through Pathway Commons. Organism: Homo sapiens.
Genes (26): AGXT, ALAS1, ALDH2, AMT, BHMT, CBS, CTH, DLD, DMGDH, GAMT, GARS1, GATM, GCAT, GLDC, GLYCTK, GNMT, MAOA, PHGDH, PSAT1, PSPH, SARDH, SARS1, SDS, SHMT1, SHMT2, SRR
Small molecules (49): (6R)-5,10-methylenetetrahydrofolate(2-); (R)-lipoic acid; 2-oxobutanoic acid; 2-oxoglutaric acid; 3-hydroxypyruvic acid; 3-phosphoglyceric acid; 3-phosphonooxypyruvic acid; 5,6,7,8-tetrahydrofolic acid; 5-aminolevulinic acid; 8-[(Aminomethyl)sulfanyl]-6-sulfanyloctanoic acid; ADP; ATP; Coenzyme A; D-glyceric acid; D-serine; L-2-amino-3-oxobutanoic acid; L-alanine; L-arginine; L-cystathionine; L-cysteine; L-glutamic acid; L-methionine; L-serine; N,N-dimethylglycine; NAD(+); NADH; O-phospho-L-serine; S-adenosyl-L-homocysteine; S-adenosyl-L-methionine; acetyl-CoA; adenosine 5'-monophosphate; aminoacetone; ammonia; carbon dioxide; creatine; dihydrolipoic acid; formaldehyde; glycine; glycine betaine; glyoxylic acid; guanidinoacetic acid; homocysteine; hydrogen peroxide; methylglyoxal; orotidine 5'-phosphate; pyruvic acid; sarcosine; succinyl-CoA; water
These relations were computed from reaction records, so a cited paper may support only one of the underlying steps.

Network:
- AGXT catalyses a step that precedes the step catalysed by ALAS1 [PMID 2095458, 6783036]; GATM [PMID 3800397, 6783036]; GCAT [PMID 6783036]; GLDC; SHMT2 [PMID 6783036, 8999870].
- ALAS1 catalyses a step that precedes the step catalysed by ALDH2; DLD [PMID 1429740, 1542694, 1939222, 2095458, 2188967, 2263504 and 19 more].
- ALDH2 catalyses a step that precedes the step catalysed by AGXT, DLD.
- AMT catalyses a step that precedes the step catalysed by DLD; SHMT2 [PMID 6469978, 8505317, 8611185, 9038835, 15355973, 21876188].
- BHMT catalyses a step that precedes the step catalysed by CBS; DMGDH [PMID 6180732, 8798461].
- CBS catalyses a step that precedes the step catalysed by BHMT; CTH [PMID 681363, 6456763, 10052942, 10212249, 11524006, 19261609 and 1 more].
- Each of CTH, MAOA catalyses a step that precedes the step catalysed by SDS.
- DLD catalyses a step that precedes the step catalysed by GCAT [PMID 1542694, 2263504, 10712613, 12372595, 15355973, 16436377]; GLDC.
- DMGDH catalyses a step that precedes the step catalysed by GNMT.
- GAMT catalyses a step that precedes the step catalysed by GNMT [PMID 2001229, 10843803, 11810299].
- GATM catalyses a step that precedes the step catalysed by AGXT, ALAS1, GCAT, GLDC, SHMT2.
- GCAT catalyses a step that precedes the step catalysed by DLD [PMID 1429740, 1542694, 2263504, 2365818, 2914958, 3718468 and 5 more].
- GLDC catalyses a step that precedes the step catalysed by AMT.
- GLYCTK catalyses a step that precedes the step catalysed by PHGDH [PMID 11751922].
- GNMT catalyses a step that precedes the step catalysed by ALAS1, SARDH, SHMT1, SHMT2; GAMT [PMID 2001229, 10843803, 11810299].
- PHGDH catalyses a step that precedes the step catalysed by GLYCTK; PSAT1 [PMID 10713460, 11751922, 12633500, 19235232].
- PSAT1 catalyses a step that precedes the step catalysed by PHGDH; PSPH [PMID 9188776, 9573387, 12213811, 12633500].
- PSPH catalyses a step that precedes the step catalysed by CBS [PMID 681363, 6456763, 9188776, 10052942, 11524006, 12213811 and 1 more]; SDS [PMID 2674117, 9188776, 9573387, 12213811, 18342636]; SHMT1 [PMID 8505317, 8611185, 9038835, 9188776, 9573387, 9753690 and 1 more]; SRR [PMID 9188776, 11054547, 12213811, 12393813, 15193426, 15536068 and 2 more].
- SARDH catalyses a step that precedes the step catalysed by AGXT, GATM, GNMT, SHMT1; GCAT [PMID 2263504, 10444331, 10712613]; GLDC [PMID 1959641, 1993704, 2025283, 10444331, 15355973, 22825317]; SHMT2 [PMID 8505317, 8611185, 9038835, 10444331, 21876188, 22825317].
- SDS catalyses a step that precedes the step catalysed by CBS, SHMT1, SRR.
- SHMT1 catalyses a step that precedes the step catalysed by ALAS1 [PMID 627563, 2095458, 8505317]; CBS [PMID 681363, 8505317, 19531479]; GARS1 [PMID 627563, 3110140, 6795186, 8505317, 9753690, 11802770 and 1 more]; GNMT [PMID 627563, 3110140, 6795186, 8505317, 8611185, 9038835 and 5 more]; SDS [PMID 2674117, 8505317, 8611185, 9038835, 18342636]; SHMT2 [PMID 627563, 8999870]; SRR [PMID 8505317, 11054547].
- SHMT2 catalyses a step that precedes the step catalysed by AGXT [PMID 6783036, 8999870]; AMT [PMID 627563, 6469978, 8505317, 8611185, 9038835, 15355973 and 1 more]; GATM [PMID 3800397, 8999870]; GCAT [PMID 627563, 2263504, 8505317, 8611185, 8999870, 9038835 and 1 more]; GLDC [PMID 627563, 8505317, 8611185, 9038835, 15355973]; GNMT [PMID 8999870]; SHMT1.
- acetyl-CoA is consumed under control of GCAT.
- water is consumed under control of CTH, SHMT1.
- succinyl-CoA is consumed under control of ALAS1.
- S-adenosyl-L-methionine is consumed under control of GNMT [PMID 10843803, 11810299].
- glycine is consumed under control of AGXT, GARS1; ALAS1 [PMID 2263504]; GATM [PMID 8547310]; GCAT [PMID 2263504, 10712613]; GLDC [PMID 15355973]; GNMT [PMID 10843803, 11810299]; SHMT1, SHMT2 [PMID 8505317, 8611185, 9038835].
- sarcosine is consumed under control of GNMT; SARDH [PMID 10444331].
- (6R)-5,10-methylenetetrahydrofolate(2-) is consumed under control of SHMT1, SHMT2 [PMID 8505317, 8611185, 9038835].
- O-phospho-L-serine is consumed under control of PSAT1; PSPH [PMID 9188776, 9573387].
- Each of orotidine 5'-phosphate, L-arginine is consumed under control of GATM.
- Each of NAD(+), dihydrolipoic acid is consumed under control of DLD.
- Each of L-glutamic acid, 2-oxoglutaric acid is consumed under control of PSAT1.
- ammonia is consumed under control of SDS.
- guanidinoacetic acid is consumed under control of GAMT [PMID 2001229, 8651275]; GATM [PMID 8547310].
- S-adenosyl-L-homocysteine is consumed under control of GAMT [PMID 2001229]; GNMT.
- glyoxylic acid is consumed under control of AGXT [PMID 1703535, 2363689, 3416563, 12899834, 15802217].
- 8-[(Aminomethyl)sulfanyl]-6-sulfanyloctanoic acid is consumed under control of AMT.
- L-alanine is consumed under control of AGXT [PMID 1703535, 9038835, 9783918].
- 3-phosphoglyceric acid is consumed under control of GLYCTK, PHGDH.
- L-serine is consumed under control of AGXT [PMID 9783918, 10960483]; CBS, SARS1, SRR; SDS [PMID 2674117]; SHMT1, SHMT2 [PMID 8505317, 8611185, 9038835].
- methylglyoxal is consumed under control of ALDH2.
- homocysteine is consumed under control of BHMT, CBS.
- L-cystathionine is consumed under control of CTH [PMID 10212249, 10727430, 15189131, 19261609].
- N,N-dimethylglycine is consumed under control of DMGDH [PMID 1123190, 10767172].
- glycine betaine is consumed under control of BHMT [PMID 8798461, 9281325, 18230605, 18457970, 23665415].
- aminoacetone is consumed under control of MAOA.
- 5,6,7,8-tetrahydrofolic acid is consumed under control of AMT, SHMT1, SHMT2.
- (R)-lipoic acid is consumed under control of GLDC.
- 3-hydroxypyruvic acid is consumed under control of AGXT.
- 3-phosphonooxypyruvic acid is consumed under control of PHGDH; PSAT1 [PMID 12633500].
- D-glyceric acid is consumed under control of GLYCTK.
- pyruvic acid is consumed under control of AGXT, SDS.
- acetyl-CoA is used to produce Coenzyme A, L-2-amino-3-oxobutanoic acid.
- water is used to produce 2-oxobutanoic acid, 5,6,7,8-tetrahydrofolic acid, L-cysteine, L-serine, ammonia.
- succinyl-CoA is used to produce 5-aminolevulinic acid, Coenzyme A.
- S-adenosyl-L-methionine is used to produce sarcosine [PMID 10843803, 11810299]; S-adenosyl-L-homocysteine [PMID 1528988, 1594447, 1847521, 1965190, 2001229, 2403362 and 29 more].
- glycine is used to produce 5,6,7,8-tetrahydrofolic acid, 8-[(Aminomethyl)sulfanyl]-6-sulfanyloctanoic acid, Coenzyme A, L-alanine, carbon dioxide, glyoxylic acid, orotidine 5'-phosphate; S-adenosyl-L-homocysteine, sarcosine [PMID 10843803, 11810299]; adenosine 5'-monophosphate [PMID 911815, 1874447, 1998498, 2176490, 2785919, 3170595 and 24 more]; guanidinoacetic acid [PMID 8547310]; L-serine [PMID 8505317, 8611185, 9038835]; 5-aminolevulinic acid [PMID 2263504]; L-2-amino-3-oxobutanoic acid [PMID 10712613].
- sarcosine is used to produce S-adenosyl-L-methionine; glycine [PMID 10444331, 10642506]; formaldehyde [PMID 10642506].
- (6R)-5,10-methylenetetrahydrofolate(2-) is used to produce L-serine [PMID 8505317, 8611185, 9038835]; 5,6,7,8-tetrahydrofolic acid.
- O-phospho-L-serine is used to produce 3-phosphonooxypyruvic acid, L-glutamic acid; L-serine [PMID 9188776, 9573387].
- orotidine 5'-phosphate is used to produce L-arginine, glycine.
- Each of NAD(+), dihydrolipoic acid is used to produce (R)-lipoic acid, NADH.
- L-glutamic acid is used to produce 2-oxoglutaric acid, O-phospho-L-serine.
- ammonia is used to produce L-serine.
- guanidinoacetic acid is used to produce L-arginine, S-adenosyl-L-methionine; glycine [PMID 8547310]; creatine [PMID 2001229].
- L-arginine is used to produce guanidinoacetic acid, orotidine 5'-phosphate.
- S-adenosyl-L-homocysteine is used to produce S-adenosyl-L-methionine [PMID 2001229, 2403362, 9380738, 11559542]; creatine, glycine.
- glyoxylic acid is used to produce glycine, pyruvic acid.
- 8-[(Aminomethyl)sulfanyl]-6-sulfanyloctanoic acid is used to produce (6R)-5,10-methylenetetrahydrofolate(2-), ammonia, dihydrolipoic acid.
- L-alanine is used to produce glycine [PMID 1703535, 9038835, 9783918, 15240345]; L-serine, pyruvic acid.
- 3-phosphoglyceric acid is used to produce 3-phosphonooxypyruvic acid, ATP, D-glyceric acid.
- L-serine is used to produce 3-hydroxypyruvic acid, D-serine, ammonia, pyruvic acid, water; (6R)-5,10-methylenetetrahydrofolate(2-), glycine [PMID 8505317, 8611185, 9038835]; adenosine 5'-monophosphate [PMID 911815, 1874447, 1998498, 2176490, 2785919, 3170595 and 23 more]; L-alanine [PMID 6469715, 9783918, 10347152, 10960483]; L-cystathionine [PMID 681363, 9790750].
- methylglyoxal is used to produce pyruvic acid.
- homocysteine is used to produce L-cystathionine, L-methionine, N,N-dimethylglycine, water.
- L-cystathionine is used to produce 2-oxobutanoic acid, ammonia [PMID 10212249, 19261609]; L-cysteine [PMID 10727430, 15189131].
- N,N-dimethylglycine is used to produce formaldehyde, sarcosine [PMID 1123190, 10767172].
- glycine betaine is used to produce L-methionine, N,N-dimethylglycine [PMID 9281325].
- aminoacetone is used to produce ammonia, hydrogen peroxide, methylglyoxal.
- 5,6,7,8-tetrahydrofolic acid is used to produce (6R)-5,10-methylenetetrahydrofolate(2-), ammonia, dihydrolipoic acid, glycine, water.
- (R)-lipoic acid is used to produce 8-[(Aminomethyl)sulfanyl]-6-sulfanyloctanoic acid, carbon dioxide.
- 3-hydroxypyruvic acid is used to produce L-serine, pyruvic acid.
- 2-oxoglutaric acid is used to produce 3-phosphonooxypyruvic acid, L-glutamic acid.
- 3-phosphonooxypyruvic acid is used to produce O-phospho-L-serine [PMID 12633500]; 2-oxoglutaric acid, 3-phosphoglyceric acid.
- D-glyceric acid is used to produce 3-phosphoglyceric acid.
- pyruvic acid is used to produce 3-hydroxypyruvic acid, L-alanine, L-serine, glyoxylic acid.
- L-2-amino-3-oxobutanoic acid is used to produce aminoacetone.
- AGXT controls production of glycine [PMID 1703535, 9038835, 9783918]; 3-hydroxypyruvic acid, L-serine, glyoxylic acid, pyruvic acid; L-alanine [PMID 9783918, 10960483].
- ALAS1 controls production of Coenzyme A; 5-aminolevulinic acid [PMID 2263504].
- ALDH2 controls production of pyruvic acid.
- AMT controls production of (6R)-5,10-methylenetetrahydrofolate(2-) [PMID 15355973]; ammonia [PMID 6469978]; dihydrolipoic acid.
- BHMT controls production of L-methionine, N,N-dimethylglycine [PMID 9281325].
- CBS controls production of water; L-cystathionine [PMID 10052942, 11524006].
- CTH controls production of ammonia [PMID 6456763, 10212249, 11578145, 16037612, 16444005, 17451884 and 2 more]; L-cysteine [PMID 10727430, 15189131]; 2-oxobutanoic acid [PMID 6456763, 10212249, 11578145, 16037612, 16444005, 19261609].
- DLD controls production of (R)-lipoic acid, NADH.
- DMGDH controls production of sarcosine [PMID 1123190, 10767172]; formaldehyde [PMID 1123190, 10767172, 11231903].
- GAMT controls production of S-adenosyl-L-methionine, creatine [PMID 2001229].
- Each of GARS1, SARS1 controls production of adenosine 5'-monophosphate.
- GATM controls production of glycine [PMID 8547310]; L-arginine, orotidine 5'-phosphate; guanidinoacetic acid [PMID 8547310, 9148748, 9218780, 11555793].
- GCAT controls production of Coenzyme A; L-2-amino-3-oxobutanoic acid [PMID 10712613].
- GLDC controls production of 8-[(Aminomethyl)sulfanyl]-6-sulfanyloctanoic acid, carbon dioxide.
- GLYCTK controls production of 3-phosphoglyceric acid, D-glyceric acid.
- GNMT controls production of S-adenosyl-L-methionine, glycine; S-adenosyl-L-homocysteine, sarcosine [PMID 10843803, 11810299].
- MAOA controls production of ammonia [PMID 4398930, 6408492, 8211186, 8515683]; hydrogen peroxide [PMID 2764901, 3996536, 4156831, 4398930, 6408492, 8211186 and 12 more]; methylglyoxal.
- PHGDH controls production of 3-phosphoglyceric acid; 3-phosphonooxypyruvic acid [PMID 19235232].
- PSAT1 controls production of O-phospho-L-serine [PMID 12633500]; 2-oxoglutaric acid, 3-phosphonooxypyruvic acid, L-glutamic acid.
- PSPH controls production of L-serine [PMID 9188776, 9573387].
- SARDH controls production of glycine [PMID 10444331]; formaldehyde [PMID 10444331, 22825317].
- SDS controls production of L-serine, ammonia, pyruvic acid.
- SHMT1 controls production of 5,6,7,8-tetrahydrofolic acid, water; glycine [PMID 627563, 8505317, 8611185, 9038835]; (6R)-5,10-methylenetetrahydrofolate(2-), L-serine [PMID 8505317, 8611185, 9038835].
- SHMT2 controls production of glycine [PMID 627563, 8505317, 8611185, 9038835]; (6R)-5,10-methylenetetrahydrofolate(2-), L-serine [PMID 8505317, 8611185, 9038835]; 5,6,7,8-tetrahydrofolic acid.
- SRR controls production of D-serine [PMID 11054547, 12393813, 15193426, 15536068, 20106978, 24795622].
- Each of acetyl-CoA, succinyl-CoA reacts with glycine.
- water reacts with (6R)-5,10-methylenetetrahydrofolate(2-), L-cystathionine, glycine.
- S-adenosyl-L-methionine reacts with glycine [PMID 10843803, 11810299].
- glycine reacts with (6R)-5,10-methylenetetrahydrofolate(2-) [PMID 8505317, 8611185, 9038835]; (R)-lipoic acid, L-arginine, pyruvic acid.
- Each of sarcosine, guanidinoacetic acid reacts with S-adenosyl-L-homocysteine.
- O-phospho-L-serine reacts with 2-oxoglutaric acid.
- orotidine 5'-phosphate reacts with guanidinoacetic acid.
- NAD(+) reacts with dihydrolipoic acid.
- L-glutamic acid reacts with 3-phosphonooxypyruvic acid.
- ammonia reacts with pyruvic acid.
- ADP reacts with 3-phosphoglyceric acid.
- glyoxylic acid reacts with L-alanine.
- 8-[(Aminomethyl)sulfanyl]-6-sulfanyloctanoic acid reacts with 5,6,7,8-tetrahydrofolic acid.
- L-alanine reacts with 3-hydroxypyruvic acid.
- L-serine reacts with 5,6,7,8-tetrahydrofolic acid, homocysteine, pyruvic acid.
- homocysteine reacts with glycine betaine.